Ligand: Ca2+
Type: inorganic

Targets:
1. 5-HT3A [HTR3A] (allosteric modulator, negative; human; Decreased single channel conductance, increased channel activation rate, increased deactivation rate, increased desensitization rate, decrease in agonist apparent affinity.; PMID 9508827, 10582123)
2. 5-HT3A [Htr3a] (allosteric modulator, negative; mouse; Decreased single channel conductance, increased channel activation rate, increased deactivation rate, increased desensitization rate, decrease in agonist apparent affinity.; PMID 7620711, 16096341, 11675031)
3. CaCC [ANO1] (activator, activation, non-selective; human)
4. CaS receptor [CASR] (agonist, full agonist; pKd 2.4; human; PMID 7531693)
5. CaS receptor [Casr] (agonist, full agonist; pKd 2.5; mouse; PMID 16199532)
6. CaS receptor [Casr] (agonist, full agonist; pKd 2.5; rat; PMID 7816802)
7. Cx23 [GJE1] (inhibitor, non-selective; human; blocked by raising external Ca2+)
8. Cx25 [GJB7] (inhibitor, non-selective; human; blocked by raising external Ca2+)
9. Cx26 [GJB2] (inhibitor, non-selective; human; blocked by raising external Ca2+)
10. Cx30 [GJB6] (inhibitor, non-selective; human; blocked by raising external Ca2+)
11. Cx30.2 [GJC3] (inhibitor, non-selective; human; blocked by raising external Ca2+)
12. Cx30.3 [GJB4] (inhibitor, non-selective; human; blocked by raising external Ca2+)
13. Cx31 [GJB3] (inhibitor, non-selective; human; blocked by raising external Ca2+)
14. Cx31.1 [GJB5] (inhibitor, non-selective; human; blocked by raising external Ca2+)
15. Cx31.9 [GJD3] (inhibitor, non-selective; human; blocked by raising external Ca2+)
16. Cx32 [GJB1] (inhibitor, non-selective; human; blocked by raising external Ca2+)
17. Cx36 [GJD2] (inhibitor, non-selective; human; blocked by raising external Ca2+)
18. Cx37 [GJA4] (inhibitor, non-selective; human; blocked by raising external Ca2+)
19. Cx40 [GJA5] (inhibitor, non-selective; human; blocked by raising external Ca2+)
20. Cx40.1 [GJD4] (inhibitor, non-selective; human; blocked by raising external Ca2+)
21. Cx43 [GJA1] (inhibitor, non-selective; human; blocked by raising external Ca2+)
22. Cx45 [GJC1] (inhibitor, non-selective; human; blocked by raising external Ca2+)
23. Cx46 [GJA3] (inhibitor, non-selective; human; blocked by raising external Ca2+)
24. Cx47 [GJC2] (inhibitor, non-selective; human; blocked by raising external Ca2+)
25. Cx50 [GJA8] (inhibitor, non-selective; human; blocked by raising external Ca2+)
26. Cx59 [GJA9] (inhibitor, non-selective; human; blocked by raising external Ca2+)
27. Cx62 [GJA10] (inhibitor, non-selective; human; blocked by raising external Ca2+)
28. IP3R1 [ITPR1] (activator, non-selective; human)
29. IP3R2 [ITPR2] (activator, non-selective; human; nM range)
30. IP3R3 [ITPR3] (activator, non-selective; human; nM range)
31. KCa2.1 [KCNN1] (activator, agonist; pEC50 6.2-6.5; human; PMID 8781233, 9774106)
32. KCa2.2 [Kcnn2] (activator, agonist; pEC50 6.1-6.4; rat; PMID 8781233, 9524139)
33. KCa2.2 [KCNN2] (activator, agonist; pEC50 6.2-6.5; human; PMID 9774106, 16239218, 10991935)
34. KCa2.3 [Kcnn3] (activator, agonist; pEC50 6.2; rat; PMID 11245600)
35. KCa2.3 [KCNN3] (activator, agonist; pEC50 6.0-6.5; human; PMID 9774106, 17486140, 14978258)
36. KCa3.1 [KCNN4] (activator, agonist; pEC50 6.1-7.0; human; PMID 9326665, 9380751, 10712246, 9407042, 7505804)
37. KNa1.1 [Kcnt1] (gating inhibitor, antagonist; rat; PMID 10196543)
38. KNa1.1 [Kcnt1] (gating inhibitor, antagonist; pIC50 6.5; mouse; PMID 16446508)
39. NALCN [NALCN] (channel blocker; pIC50 3.9; human; PMID 32494638)
40. RyR1 [RYR1] (activator, non-selective; human; endogenous; μM range)
41. RyR1 [RYR1] (activator, non-selective; human; endogenous)
42. RyR1 [RYR1] (antagonist, non-selective; human)
43. RyR2 [RYR2] (activator, non-selective; human; endogenous)
44. RyR2 [RYR2] (activator, non-selective; human; endogenous; μM range)
45. RyR2 [RYR2] (antagonist, non-selective; human)
46. RyR3 [RYR3] (activator, non-selective; human; endogenous; μM range)
47. RyR3 [RYR3] (antagonist, non-selective; human)
48. TRPC2 (activator)
49. TRPC5 [Trpc5] (activator, activation; pEC50 6.0; mouse; Internal calcium; PMID 19398778, 19815560)
50. TRPC5 [TRPC5] (activator, non-selective; pEC50 6.2; human; at negative potentials)
51. TRPM2 [TRPM2] (activator, non-selective; human; perhaps via calmodulin)
52. TRPM4 [TRPM4] (activator, agonist, non-selective; pEC50 3.9-6.3; human; PMID 15590641, 16424899, 16407466, 15331675)
53. TRPM5 [Trpm5] (activator, agonist; pEC50 4.5-6.2; mouse; PMID 15670874, 12842017, 14657398)
54. TRPM6 [TRPM6] (channel blocker, non-selective; pIC50 5.3-5.3; human; inward current mediated by monovalent cations is blocked)
55. TRPP1 [PKD2] (activator; pEC50 6.0; human; PMID 11854751)
56. TRPP2 [PKD2L1] (activator, agonist; human; PMID 10517637)
57. ZAC [ZACN] (antagonist; pIC50 2.0; human; PMID 26872532)